MNXR118896: reaction in the MetaNetX namespace

Reaction: beta-D-galacturonate = aldehydo-D-galacturonate
Mass and charge balanced.
Compounds:
- beta-D-galacturonate (MNXM1106181; chebi:85312), C6H9O7, charge -1, SMILES O=C([O-])[C@H]1O[C@@H](O)[C@H](O)[C@@H](O)[C@H]1O
- aldehydo-D-galacturonate (MNXM736226; chebi:12952), C6H9O7, charge -1, SMILES O=C[C@H](O)[C@@H](O)[C@@H](O)[C@H](O)C(=O)[O-]

The same reaction in each source database:
- MetaCyc RXN-14753: D-galactopyranuronate <=> aldehydo-D-galacturonate
- MetaCyc RXN-16514: beta-D-galacturonate => aldehydo-D-galacturonate
